# NEDD4
Organism: Homo sapiens
Modification: monoubiquitination
Protein name: E3 ubiquitin-protein ligase NEDD4

Substrates and sites (the sources may list a subunit or partner of the modifying enzyme):
1. DCUN1D1: Lys149 [SIGNOR; PMID 21813641]; Lys171 [SIGNOR; PMID 21813641]